Astrocasine
KEGG compound C10130

Properties
Formula: C20H26N2O
Exact mass: 310.2045
Mol weight: 310.43

Classification
Phytochemical compounds > Alkaloids > Alkaloids derived from lysine > Piperidine alkaloids

Cross-references
CAS: 2114-92-3
PubChem: 12316
ChEBI: 2900
KNApSAcK: C00002021
J-GLOBAL: J2.204.291B
